Anastrozole
Rattus norvegicus, Comparative Toxicogenomics Database, MeSH D000077384

Anastrozole results in increased expression of protein:
- Fshb, Lhb (PMID 10657858)

Effects on cell and tissue processes:
- Anastrozole inhibits the reaction [Testosterone results in increased positive regulation of estrogen biosynthetic process], in Ovary, Subcellular Fractions (PMID 21259292)
- Anastrozole inhibits the reaction [[Testosterone results in increased positive regulation of estrogen biosynthetic process] which results in increased chemical synthesis of Estradiol], in Ovary, Subcellular Fractions (PMID 21259292)
- Anastrozole results in increased regulation of organ growth, in Testis (PMID 10657858)
